Curated chemical-gene interactions, Comparative Toxicogenomics Database (part 4 of 4)
Organism: Rattus norvegicus

- [Permethrin co-treated with the compound] results in decreased methylation of RT1-DMB gene (PMID 33148267)
- [Permethrin co-treated with the compound] results in decreased methylation of RTN4RL1 gene (PMID 33148267)
- [Permethrin co-treated with the compound] results in increased methylation of RUNX1 gene (PMID 33148267)
- [Permethrin co-treated with the compound] results in increased methylation of SACS gene (PMID 33148267)
- [Permethrin co-treated with the compound] results in increased methylation of SALL4 gene (PMID 33148267)
- [Permethrin co-treated with the compound] results in decreased methylation of SAMTOR gene (PMID 33148267)
- [Permethrin co-treated with the compound] results in decreased methylation of SANBR gene (PMID 33148267)
- [Permethrin co-treated with the compound] results in decreased methylation of SAP130 gene (PMID 33148267)
- [Permethrin co-treated with the compound] results in increased methylation of SAP130 gene (PMID 33148267)
- [Permethrin co-treated with the compound] results in decreased methylation of SBF2 gene (PMID 33148267)
- [Permethrin co-treated with the compound] results in increased methylation of SCARB2 gene (PMID 33148267)
- [Pyridostigmine Bromide co-treated with the compound co-treated with Permethrin] results in increased expression of SCD1 mRNA (PMID 28659758)
- [Permethrin co-treated with the compound] results in increased methylation of SCFD2 gene (PMID 33148267)
- [Permethrin co-treated with the compound] results in increased methylation of SCML4 gene (PMID 33148267)
- [Permethrin co-treated with the compound] results in increased methylation of SCN10A gene (PMID 33148267)
- [Pyridostigmine Bromide co-treated with the compound co-treated with Permethrin co-treated with Chlorpyrifos] results in increased activity of SCN11A protein (PMID 29803855)
- [Permethrin co-treated with the compound] results in increased methylation of SCN4A gene (PMID 33148267)
- [Permethrin co-treated with the compound] results in decreased methylation of SCN5A gene (PMID 33148267)
- [Permethrin co-treated with the compound] results in increased methylation of SCOC gene (PMID 33148267)
- [Pyridostigmine Bromide co-treated with the compound co-treated with Permethrin] results in increased expression of SDHB mRNA (PMID 28659758)
- [Permethrin co-treated with the compound] results in increased methylation of SDR16C5 gene (PMID 33148267)
- [Permethrin co-treated with the compound] results in increased methylation of SEC22C gene (PMID 33148267)
- [Permethrin co-treated with the compound] results in decreased methylation of SEC31A gene (PMID 33148267)
- [Pyridostigmine Bromide co-treated with the compound co-treated with Permethrin] results in increased expression of SELENOP mRNA (PMID 28659758)
- [Permethrin co-treated with the compound] results in decreased methylation of SEMA3F gene (PMID 33148267)
- [Permethrin co-treated with the compound] results in decreased methylation of SEMA5A gene (PMID 33148267)
- [Permethrin co-treated with the compound] results in increased methylation of SEMG1 gene (PMID 33148267)
- [Permethrin co-treated with the compound] results in decreased methylation of SERGEF gene (PMID 33148267)
- [Permethrin co-treated with the compound] results in increased methylation of SERPINB11 gene (PMID 33148267)
- [Permethrin co-treated with the compound] results in increased methylation of SERPINH1 gene (PMID 33148267)
- [Permethrin co-treated with the compound] results in increased methylation of SETD1B gene (PMID 33148267)
- [Permethrin co-treated with the compound] results in increased methylation of SF3B1 gene (PMID 33148267)
- [Permethrin co-treated with the compound] results in decreased methylation of SGIP1 gene (PMID 33148267)
- [Permethrin co-treated with the compound] affects the methylation of SGK1 gene (PMID 33148267)
- [Permethrin co-treated with the compound] affects the methylation of SH2D4B gene (PMID 33148267)
- [Permethrin co-treated with the compound] results in decreased methylation of SH3D19 gene (PMID 33148267)
- [Permethrin co-treated with the compound] results in decreased methylation of SH3GL3 gene (PMID 33148267)
- [Permethrin co-treated with the compound] results in increased methylation of SH3KBP1 gene (PMID 33148267)
- [Permethrin co-treated with the compound] results in decreased methylation of SH3RF1 gene (PMID 33148267)
- [Permethrin co-treated with the compound] results in decreased methylation of SH3RF3 gene (PMID 33148267)
- [Permethrin co-treated with the compound] results in increased methylation of SHC4 gene (PMID 33148267)
- [Permethrin co-treated with the compound] results in increased methylation of SHISA6 gene (PMID 33148267)
- [Permethrin co-treated with the compound] results in decreased methylation of SHLD1 gene (PMID 33148267)
- [Permethrin co-treated with the compound] results in increased methylation of SHROOM3 gene (PMID 33148267)
- [Permethrin co-treated with the compound] results in increased methylation of SIK3 gene (PMID 33148267)
- [Permethrin co-treated with the compound] results in increased methylation of SIPA1L3 gene (PMID 33148267)
- [Permethrin co-treated with the compound] results in decreased methylation of SIX2 gene (PMID 33148267)
- [Permethrin co-treated with the compound] results in decreased methylation of SLAIN2 gene (PMID 33148267)
- [Permethrin co-treated with the compound] results in increased methylation of SLC12A8 gene (PMID 33148267)
- [Permethrin co-treated with the compound] results in decreased methylation of SLC15A2 gene (PMID 33148267)
- [Permethrin co-treated with the compound] results in decreased methylation of SLC15A5 gene (PMID 33148267)
- [Permethrin co-treated with the compound] results in decreased methylation of SLC16A6 gene (PMID 33148267)
- [Permethrin co-treated with the compound] results in increased methylation of SLC22A1 gene (PMID 33148267)
- [Permethrin co-treated with the compound] results in increased methylation of SLC22A2 gene (PMID 33148267)
- [Permethrin co-treated with the compound] results in decreased methylation of SLC23A4 gene (PMID 33148267)
- [Permethrin co-treated with the compound] results in decreased methylation of SLC24A2 gene (PMID 33148267)
- [Permethrin co-treated with the compound] results in decreased methylation of SLC24A3 gene (PMID 33148267)
- [Pyridostigmine Bromide co-treated with the compound co-treated with Permethrin] results in increased expression of SLC25A10 mRNA (PMID 28659758)
- [Pyridostigmine Bromide co-treated with the compound co-treated with Permethrin] results in increased expression of SLC25A20 mRNA (PMID 28659758)
- [Permethrin co-treated with the compound] results in decreased methylation of SLC26A8 gene (PMID 33148267)
- [Permethrin co-treated with the compound] results in decreased methylation of SLC28A2 gene (PMID 33148267)
- [Permethrin co-treated with the compound] results in decreased methylation of SLC35E3 gene (PMID 33148267)
- [Permethrin co-treated with the compound] results in increased methylation of SLC35F5 gene (PMID 33148267)
- [Permethrin co-treated with the compound] results in decreased methylation of SLC36A4 gene (PMID 33148267)
- [Permethrin co-treated with the compound] results in decreased methylation of SLC38A1 gene (PMID 33148267)
- [Pyridostigmine Bromide co-treated with the compound co-treated with Permethrin] results in increased expression of SLC38A1 mRNA (PMID 28659758)
- [Permethrin co-treated with the compound] results in decreased methylation of SLC41A3 gene (PMID 33148267)
- [Permethrin co-treated with the compound] results in increased methylation of SLC45A1 gene (PMID 33148267)
- [Permethrin co-treated with the compound] results in increased methylation of SLC5A4B gene (PMID 33148267)
- [Permethrin co-treated with the compound] results in decreased methylation of SLC6A2 gene (PMID 33148267)
- [Permethrin co-treated with the compound] results in increased methylation of SLC6A5 gene (PMID 33148267)
- [Permethrin co-treated with the compound] results in increased methylation of SLC9A2 gene (PMID 33148267)
- [Permethrin co-treated with the compound] results in increased methylation of SLCO1A6 gene (PMID 33148267)
- [Permethrin co-treated with the compound] results in decreased methylation of SLCO1A8 gene (PMID 33148267)
- [Permethrin co-treated with the compound] results in decreased methylation of SLCO2A1 gene (PMID 33148267)
- [Permethrin co-treated with the compound] results in increased methylation of SLCO5A1 gene (PMID 33148267)
- [Permethrin co-treated with the compound] results in decreased methylation of SLIT1 gene (PMID 33148267)
- [Permethrin co-treated with the compound] results in decreased methylation of SLIT3 gene (PMID 33148267)
- [Permethrin co-treated with the compound] results in decreased methylation of SMARCAL1 gene (PMID 33148267)
- [Permethrin co-treated with the compound] results in decreased methylation of SMNDC1 gene (PMID 33148267)
- [Permethrin co-treated with the compound] results in increased methylation of SMOK2A gene (PMID 33148267)
- [Permethrin co-treated with the compound] results in decreased methylation of SMYD2 gene (PMID 33148267)
- [Permethrin co-treated with the compound] results in decreased methylation of SNAP47 gene (PMID 33148267)
- [Permethrin co-treated with the compound] results in increased methylation of SNTG2 gene (PMID 33148267)
- [Permethrin co-treated with the compound] results in decreased methylation of SNX10 gene (PMID 33148267)
- [Permethrin co-treated with the compound] results in decreased methylation of SNX11 gene (PMID 33148267)
- [Permethrin co-treated with the compound] results in decreased methylation of SNX29 gene (PMID 33148267)
- [Permethrin co-treated with the compound] results in decreased methylation of SNX31 gene (PMID 33148267)
- [Permethrin co-treated with the compound] results in increased methylation of SOAT1 gene (PMID 33148267)
- [Pyridostigmine Bromide co-treated with the compound co-treated with Permethrin] results in increased expression of SOD2 mRNA (PMID 28659758)
- [Pyridostigmine Bromide co-treated with the compound co-treated with Permethrin] results in increased expression of SOD3 mRNA (PMID 28659758)
- [Permethrin co-treated with the compound] results in increased methylation of SORBS1 gene (PMID 33148267)
- [Permethrin co-treated with the compound] results in decreased methylation of SOX5 gene (PMID 33148267)
- [Permethrin co-treated with the compound] results in decreased methylation of SOX6 gene (PMID 33148267)
- [Permethrin co-treated with the compound] results in decreased methylation of SP3 gene (PMID 33148267)
- [Permethrin co-treated with the compound] results in decreased methylation of SPAG11A gene (PMID 33148267)
- [Permethrin co-treated with the compound] results in increased methylation of SPATA16 gene (PMID 33148267)
- [Permethrin co-treated with the compound] results in increased methylation of SPDYE4 gene (PMID 33148267)
- [Permethrin co-treated with the compound] results in decreased methylation of SPEN gene (PMID 33148267)
- [Permethrin co-treated with the compound] results in decreased methylation of SPNS3 gene (PMID 33148267)
- [Permethrin co-treated with the compound] results in decreased methylation of SPRED2 gene (PMID 33148267)
- [Permethrin co-treated with the compound] results in decreased methylation of SPTB gene (PMID 33148267)
- [Permethrin co-treated with the compound] results in increased methylation of SPTLC3 gene (PMID 33148267)
- [Pyridostigmine Bromide co-treated with the compound co-treated with Permethrin] results in increased expression of SQSTM1 mRNA (PMID 28659758)
- [Permethrin co-treated with the compound] results in decreased methylation of SREBF2 gene (PMID 33148267)
- [Permethrin co-treated with the compound] results in decreased methylation of SRGAP1 gene (PMID 33148267)
- [Permethrin co-treated with the compound] affects the methylation of SRRM4 gene (PMID 33148267)
- [Pyridostigmine Bromide co-treated with the compound co-treated with Permethrin] results in increased expression of SRXN1 mRNA (PMID 28659758)
- [Permethrin co-treated with the compound] results in increased methylation of ST7 gene (PMID 33148267)
- [Permethrin co-treated with the compound] results in increased methylation of ST8SIA1 gene (PMID 33148267)
- [Permethrin co-treated with the compound] results in decreased methylation of STAB1 gene (PMID 33148267)
- [Permethrin co-treated with the compound] results in decreased methylation of STAMBPL1 gene (PMID 33148267)
- [Permethrin co-treated with the compound] results in decreased methylation of STARD13 gene (PMID 33148267)
- [Permethrin co-treated with the compound] results in increased methylation of STK10 gene (PMID 33148267)
- [Permethrin co-treated with the compound] results in increased methylation of STK32B gene (PMID 33148267)
- [Permethrin co-treated with the compound] results in increased methylation of STK39 gene (PMID 33148267)
- [Permethrin co-treated with the compound] results in decreased methylation of STT3B gene (PMID 33148267)
- [Permethrin co-treated with the compound] results in increased methylation of STX12 gene (PMID 33148267)
- [Permethrin co-treated with the compound] results in decreased methylation of STX16 gene (PMID 33148267)
- [Permethrin co-treated with the compound] results in decreased methylation of SULT2A1 gene (PMID 33148267)
- [Pyridostigmine Bromide co-treated with the compound co-treated with Permethrin] results in increased expression of SURF1 mRNA (PMID 28659758)
- [Permethrin co-treated with the compound] results in decreased methylation of SUSD6 gene (PMID 33148267)
- [Permethrin co-treated with the compound] results in decreased methylation of SYBU gene (PMID 33148267)
- [Permethrin co-treated with the compound] results in increased methylation of SYN3 gene (PMID 33148267)
- [Permethrin co-treated with the compound] results in decreased methylation of SYNM gene (PMID 33148267)
- [Permethrin co-treated with the compound] results in decreased methylation of SYT11 gene (PMID 33148267)
- [Permethrin co-treated with the compound] results in increased methylation of SYT12 gene (PMID 33148267)
- [Permethrin co-treated with the compound] results in increased methylation of SYT15 gene (PMID 33148267)
- [Permethrin co-treated with the compound] affects the methylation of SYT7 gene (PMID 33148267)
- [Permethrin co-treated with the compound] results in decreased methylation of SYT9 gene (PMID 33148267)
- [Permethrin co-treated with the compound] results in decreased methylation of TARBP1 gene (PMID 33148267)
- [Permethrin co-treated with the compound] results in decreased methylation of TBATA gene (PMID 33148267)
- [Permethrin co-treated with the compound] results in decreased methylation of TBC1D1 gene (PMID 33148267)
- [Permethrin co-treated with the compound] results in decreased methylation of TBC1D31 gene (PMID 33148267)
- [Permethrin co-treated with the compound] results in increased methylation of TBX15 gene (PMID 33148267)
- [Permethrin co-treated with the compound] results in decreased methylation of TCF12 gene (PMID 33148267)
- [Permethrin co-treated with the compound] results in decreased methylation of TCF4 gene (PMID 33148267)
- [Permethrin co-treated with the compound] results in increased methylation of TCP10B gene (PMID 33148267)
- [Permethrin co-treated with the compound] results in increased methylation of TDPOZ1-PS4 gene (PMID 33148267)
- [Permethrin co-treated with the compound] results in decreased methylation of TDRD9 gene (PMID 33148267)
- [Permethrin co-treated with the compound] results in increased methylation of TEAD4 gene (PMID 33148267)
- [Permethrin co-treated with the compound] affects the methylation of TENM2 gene (PMID 33148267)
- [Permethrin co-treated with the compound] results in increased methylation of TENM3 gene (PMID 33148267)
- [Permethrin co-treated with the compound] results in increased methylation of TET3 gene (PMID 33148267)
- [Permethrin co-treated with the compound] results in decreased methylation of TEX15 gene (PMID 33148267)
- [Permethrin co-treated with the compound] results in increased methylation of TEX35 gene (PMID 33148267)
- [Permethrin co-treated with the compound] results in decreased methylation of TFAP2D gene (PMID 33148267)
- [Permethrin co-treated with the compound] results in increased methylation of TGFA gene (PMID 33148267)
- [Permethrin co-treated with the compound] affects the methylation of THRB gene (PMID 33148267)
- [Permethrin co-treated with the compound] results in increased methylation of THSD7A gene (PMID 33148267)
- [Permethrin co-treated with the compound] results in decreased methylation of TIMD2 gene (PMID 33148267)
- [Permethrin co-treated with the compound] results in decreased methylation of TINAGL1 gene (PMID 33148267)
- [Permethrin co-treated with the compound] results in decreased methylation of TMC1 gene (PMID 33148267)
- [Permethrin co-treated with the compound] results in increased methylation of TMEFF2 gene (PMID 33148267)
- [Permethrin co-treated with the compound] results in decreased methylation of TMEM117 gene (PMID 33148267)
- [Permethrin co-treated with the compound] results in decreased methylation of TMEM132D gene (PMID 33148267)
- [Permethrin co-treated with the compound] results in increased methylation of TMEM135 gene (PMID 33148267)
- [Permethrin co-treated with the compound] results in decreased methylation of TMEM150C gene (PMID 33148267)
- [Permethrin co-treated with the compound] results in decreased methylation of TMEM158 gene (PMID 33148267)
- [Permethrin co-treated with the compound] results in decreased methylation of TMEM201 gene (PMID 33148267)
- [Permethrin co-treated with the compound] results in decreased methylation of TMEM232 gene (PMID 33148267)
- [Permethrin co-treated with the compound] results in increased methylation of TMEM260 gene (PMID 33148267)
- [Permethrin co-treated with the compound] results in decreased methylation of TMPRSS11A gene (PMID 33148267)
- [Permethrin co-treated with the compound] results in decreased methylation of TMPRSS11G gene (PMID 33148267)
- [Pyridostigmine Bromide co-treated with the compound co-treated with Permethrin] results in increased expression of and results in increased secretion of TNF protein (PMID 28659758)
- [Permethrin co-treated with the compound] results in increased methylation of TNFAIP8 gene (PMID 33148267)
- [Permethrin co-treated with the compound] results in increased methylation of TNFAIP8L2 gene (PMID 33148267)
- [Permethrin co-treated with the compound] results in decreased methylation of TNFRSF19 gene (PMID 33148267)
- [Permethrin co-treated with the compound] results in increased methylation of TNFSF4 gene (PMID 33148267)
- [Permethrin co-treated with the compound] results in decreased methylation of TNS1 gene (PMID 33148267)
- [Permethrin co-treated with the compound] results in decreased methylation of TOX2 gene (PMID 33148267)
- [Pyridostigmine Bromide co-treated with the compound co-treated with Permethrin] results in increased expression of TP53 protein (PMID 12587291)
- [Permethrin co-treated with the compound] results in decreased methylation of TP73 gene (PMID 33148267)
- [Permethrin co-treated with the compound] results in decreased methylation of TPCN1 gene (PMID 33148267)
- [Permethrin co-treated with the compound] results in decreased methylation of TPH2 gene (PMID 33148267)
- [Permethrin co-treated with the compound] results in decreased methylation of TPM1 gene (PMID 33148267)
- [Permethrin co-treated with the compound] results in decreased methylation of TRA2B gene (PMID 33148267)
- [Permethrin co-treated with the compound] results in increased methylation of TRABD2B gene (PMID 33148267)
- [Permethrin co-treated with the compound] results in increased methylation of TRAF3 gene (PMID 33148267)
- [Permethrin co-treated with the compound] results in decreased methylation of TRAK1 gene (PMID 33148267)
- [Permethrin co-treated with the compound] results in decreased methylation of TRAM1L1 gene (PMID 33148267)
- [Permethrin co-treated with the compound] results in increased methylation of TRIM16 gene (PMID 33148267)
- [Permethrin co-treated with the compound] affects the methylation of TRIM9 gene (PMID 33148267)
- [Permethrin co-treated with the compound] affects the methylation of TRIO gene (PMID 33148267)
- [Permethrin co-treated with the compound] results in decreased methylation of TRPC4 gene (PMID 33148267)
- [Permethrin co-treated with the compound] results in increased methylation of TRPM8 gene (PMID 33148267)
- [Permethrin co-treated with the compound] results in increased methylation of TSPAN5 gene (PMID 33148267)
- [Permethrin co-treated with the compound] results in decreased methylation of TTC28 gene (PMID 33148267)
- [Permethrin co-treated with the compound] results in increased methylation of TTC3 gene (PMID 33148267)
- [Permethrin co-treated with the compound] results in increased methylation of TTC7B gene (PMID 33148267)
- [Permethrin co-treated with the compound] results in decreased methylation of TTC8 gene (PMID 33148267)
- [Permethrin co-treated with the compound] results in decreased methylation of TTF2 gene (PMID 33148267)
- [Permethrin co-treated with the compound] results in increased methylation of TUBA1A gene (PMID 33148267)
- [Permethrin co-treated with the compound] results in decreased methylation of TUBA3A gene (PMID 33148267)
- [Permethrin co-treated with the compound] results in increased methylation of TUBGCP4 gene (PMID 33148267)
- [Pyridostigmine Bromide co-treated with the compound co-treated with Permethrin] results in increased expression of TXNRD1 mRNA (PMID 28659758)
- [Pyridostigmine Bromide co-treated with the compound co-treated with Permethrin] results in increased expression of TXNRD2 mRNA (PMID 28659758)
- [Permethrin co-treated with the compound] results in increased methylation of UBA6 gene (PMID 33148267)
- [Permethrin co-treated with the compound] results in decreased methylation of UBAP2 gene (PMID 33148267)
- [Permethrin co-treated with the compound] results in decreased methylation of UBE2V2 gene (PMID 33148267)
- [Permethrin co-treated with the compound] results in increased methylation of UBR3 gene (PMID 33148267)
- [Permethrin co-treated with the compound] results in increased methylation of UCP1 gene (PMID 33148267)
- [Pyridostigmine Bromide co-treated with the compound co-treated with Permethrin] results in increased expression of UCP1 mRNA (PMID 28659758)
- [Pyridostigmine Bromide co-treated with the compound co-treated with Permethrin] results in increased expression of UCP2 mRNA (PMID 28659758)
- [Permethrin co-treated with the compound] results in decreased methylation of UFD1 gene (PMID 33148267)
- [Permethrin co-treated with the compound] results in decreased methylation of UNC5B gene (PMID 33148267)
- [Pyridostigmine Bromide co-treated with the compound co-treated with Permethrin] results in increased expression of UQCRB mRNA (PMID 28659758)
- [Pyridostigmine Bromide co-treated with the compound co-treated with Permethrin] results in increased expression of UQCRC1 mRNA (PMID 28659758)
- [Permethrin co-treated with the compound] results in increased methylation of USH2A gene (PMID 33148267)
- [Permethrin co-treated with the compound] results in increased methylation of USP43 gene (PMID 33148267)
- [Permethrin co-treated with the compound] results in decreased methylation of USP46 gene (PMID 33148267)
- [Permethrin co-treated with the compound] results in increased methylation of USP9X gene (PMID 33148267)
- [Permethrin co-treated with the compound] results in increased methylation of UST5R gene (PMID 33148267)
- [Permethrin co-treated with the compound] results in increased methylation of VAV2 gene (PMID 33148267)
- [Permethrin co-treated with the compound] results in decreased methylation of VBP1 gene (PMID 33148267)
- [Permethrin co-treated with the compound] results in decreased methylation of VEPH1 gene (PMID 33148267)
- [Permethrin co-treated with the compound] results in decreased methylation of VOM1R36 gene (PMID 33148267)
- [Permethrin co-treated with the compound] results in increased methylation of VOM2R26 gene (PMID 33148267)
- [Permethrin co-treated with the compound] results in increased methylation of VOM2R37 gene (PMID 33148267)
- [Permethrin co-treated with the compound] results in decreased methylation of VOM2R46 gene (PMID 33148267)
- [Permethrin co-treated with the compound] results in increased methylation of VRK3 gene (PMID 33148267)
- [Permethrin co-treated with the compound] results in increased methylation of VWC2L gene (PMID 33148267)
- [Permethrin co-treated with the compound] results in decreased methylation of WASHC3 gene (PMID 33148267)
- [Permethrin co-treated with the compound] results in increased methylation of WDFY4 gene (PMID 33148267)
- [Permethrin co-treated with the compound] results in decreased methylation of WFS1 gene (PMID 33148267)
- [Permethrin co-treated with the compound] results in decreased methylation of WIF1 gene (PMID 33148267)
- [Permethrin co-treated with the compound] results in decreased methylation of WRN gene (PMID 33148267)
- [Permethrin co-treated with the compound] results in decreased methylation of WSCD1 gene (PMID 33148267)
- [Permethrin co-treated with the compound] results in decreased methylation of WWC2 gene (PMID 33148267)
- [Permethrin co-treated with the compound] results in decreased methylation of XBP1 gene (PMID 33148267)
- [Permethrin co-treated with the compound] results in increased methylation of XPO4 gene (PMID 33148267)
- [Permethrin co-treated with the compound] results in increased methylation of ZCCHC24 gene (PMID 33148267)
- [Permethrin co-treated with the compound] results in decreased methylation of ZDHHC14 gene (PMID 33148267)
- [Permethrin co-treated with the compound] results in decreased methylation of ZFP316 gene (PMID 33148267)
- [Permethrin co-treated with the compound] results in decreased methylation of ZFP326 gene (PMID 33148267)
- [Permethrin co-treated with the compound] results in increased methylation of ZFP366 gene (PMID 33148267)
- [Permethrin co-treated with the compound] results in decreased methylation of ZFP36L1 gene (PMID 33148267)
- [Permethrin co-treated with the compound] results in increased methylation of ZFP407 gene (PMID 33148267)
- [Permethrin co-treated with the compound] results in increased methylation of ZFP423 gene (PMID 33148267)
- [Permethrin co-treated with the compound] results in decreased methylation of ZFP523 gene (PMID 33148267)
- [Permethrin co-treated with the compound] results in decreased methylation of ZFP827 gene (PMID 33148267)
- [Permethrin co-treated with the compound] results in increased methylation of ZFP871 gene (PMID 33148267)
- [Permethrin co-treated with the compound] results in decreased methylation of ZMAT4 gene (PMID 33148267)
- [Permethrin co-treated with the compound] results in increased methylation of ZRANB3 gene (PMID 33148267)

Effects on cell and tissue processes:
- [Permethrin co-treated with the compound] affects DNA methylation on cytosine, in Spermatozoa (PMID 33148267)
- [decamethrin co-treated with the compound] results in increased dopamine biosynthetic process, in Serum (PMID 30884102)
- the compound results in decreased glutathione biosynthetic process, in Plasma (PMID 30884102)
- the compound results in decreased glutathione biosynthetic process, in Kidney (PMID 30884102)
- [Pyridostigmine Bromide co-treated with the compound co-treated with Permethrin] results in increased lipid oxidation, in Serum (PMID 28659758)
- [[Pyridostigmine Bromide co-treated with the compound co-treated with Permethrin] results in increased lipid oxidation] which results in increased abundance of Malondialdehyde, in Serum (PMID 28659758)
- ezogabine affects the reaction [[Pyridostigmine Bromide co-treated with the compound co-treated with Permethrin co-treated with Chlorpyrifos] results in decreased locomotion involved in locomotory behavior] (PMID 29803855)
- [Pyridostigmine Bromide co-treated with the compound co-treated with Permethrin co-treated with Chlorpyrifos] results in decreased locomotion involved in locomotory behavior (PMID 29803855)
- [decamethrin co-treated with the compound] results in increased norepinephrine biosynthetic process, in Serum (PMID 30884102)
- the compound results in increased norepinephrine biosynthetic process, in Serum (PMID 30884102)
- [Pyridostigmine Bromide co-treated with the compound co-treated with Permethrin] results in increased positive regulation of protein import into nucleus, in Hippocampus (PMID 28659758)
- [[Pyridostigmine Bromide co-treated with the compound co-treated with Permethrin] results in increased positive regulation of protein import into nucleus] which affects the localization of NFE2L2 protein, in Hippocampus (PMID 28659758)
- [decamethrin co-treated with the compound] results in increased serotonin biosynthetic process, in Serum (PMID 30884102)

Compound: DEET (MeSH D003671)
